1-tetradecanoyl-sn-glycerol + H2O = tetradecanoate + glycerol + H(+)
Rhea reaction RHEA:40607

Left side:
- 1-tetradecanoyl-sn-glycerol [1-myristoyl-sn-glycerol]: CHEBI:75536; formula C17H34O4, charge 0; SMILES CCCCCCCCCCCCCC(=O)OC[C@@H](O)CO
- H2O [water]: CHEBI:15377; formula H2O, charge 0; SMILES O
Right side:
- tetradecanoate: CHEBI:30807; formula C14H27O2, charge -1; SMILES CCCCCCCCCCCCCC(=O)[O-]
- glycerol: CHEBI:17754; formula C3H8O3, charge 0; SMILES OCC(O)CO
- H(+) [hydron]: CHEBI:15378; formula H, charge 1; SMILES [H+]
Reaction SMILES (left to right): CCCCCCCCCCCCCC(=O)OC[C@@H](O)CO.[H]O[H]>>CCCCCCCCCCCCCC(=O)[O-].OCC(O)CO.[H+]
Status: approved, chemically balanced.
Gene Ontology function: GO:0047372 monoacylglycerol lipase activity
Specific form of: 1-tetradecanoylglycerol + H2O = tetradecanoate + glycerol + H(+) (RHEA:44312)

Literature: PMID:7295742
